WP5037 (SBML model, repository egonw/lipidmaps-wp-curation)
Converted automatically from a diagram. The converter did not recognize some arrows, so a reaction below may stand for an inhibition or another kind of link.

Riboflavin (aka Vitamin B2) is used as molecular precursor for the formation of FAD and FMN, which are both essential cofactors in beta-oxidation, branched-chain-amino-acid catabolism and the mitochondrial electron transport of the TCA cycle.
Coenzyme Q10 (aka ubiquinone or CoQ10) functions as a electron carrier, antioxidant and influences pyrimidine metabolism directly.
This pathway was inspired by Chapter 16 (ed. 4) from the book of Blau (ISBN 3642403360 (978-3642403361)).
[-:-] Unknown node in line: BiopaxRef [-:-] Unknown node in line: BiopaxRef [-:-] Unknown node in line: BiopaxRef [-:-] Unknown node in line: BiopaxRef [DataNode:d417e] Unknown attribute of node. Key: cellular_location; value: extracellular region [DataNode:c44b3] Unknown attribute of node. Key: cellular_location; value: cytosol [DataNode:ac1e2] Unknown attribute of node. Key: cellular_location; value: cytosol [DataNode:ce039] Unknown attribute of node. Key: cellular_location; value: cytosol [DataNode:c8c1f] Unknown attribute of node. Key: cellular_location; value: mitochondrial matrix [DataNode:ff11f] Unknown attribute of node. Key: cellular_location; value: mitochondrial matrix [DataNode:f0f9d] Unknown attribute of node. Key: cellular_location; value: mitochondrial matrix [DataNode:ee311] Unknown attribute of node. Key: cellular_location; value: mitochondrial inner membrane [DataNode:cd9fc] Unknown attribute of node. Key: cellular_location; value: mitochondrial matrix [DataNode:ebdd6] Unknown attribute of node. Key: cellular_location; value: mitochondrial inner membrane [DataNode:ebdd6] Unknown attribute of node. Key: complex_id; value: R-HSA-2162308 [DataNode:ebdd6] Unknown attribute of node. Key: copies_num; value: 1 [DataNode:bb28f] Unknown attribute of node. Key: cellular_location; value: mitochondrial inner membrane [DataNode:bb28f] Unknown attribute of node. Key: complex_id; value: R-HSA-2162308 [DataNode:bb28f] Unknown attribute of node. Key: copies_num; value: 1 [DataNode:b4d97] Unknown attribute of node. Key: cellular_location; value: mitochondrial matrix [DataNode:a9482] Unknown attribute of node. Key: cellular_location; value: mitochondrial matrix [DataNode:bf0e0] Unknown attribute of node. Key: cellular_location; value: mitochondrial matrix [DataNode:ca17a] Unknown attribute of node. Key: cellular_location; value: mitochondrial matrix [DataNode:c0cfe] Unknown attribute of node. Key: cellular_location; value: mitochondrial matrix [DataNode:d6c0e] Unknown attribute of node. Key: cellular_location; value: mitochondrial matrix [DataNode:e2aba] Unknown attribute of node. Key: cellular_location; value: mitochondrial matrix [DataNode:f51b6] Unknown attribute of node. Key: cellular_location; value: mitochondrial inner membrane [DataNode:f51b6] Unknown attribute of node. Key: complex_id; value: R-HSA-8933003 [DataNode:f51b6] Unknown attribute of node. Key: copies_num; value: 2 [DataNode:b3423] Unknown attribute of node. Key: cellular_location; value: mitochondrial inner membrane [DataNode:b3423] Unknown attribute of node. Key: complex_id; value: R-HSA-8933003 [DataNode:b3423] Unknown attribute of node. Key: copies_num; value: 3 [DataNode:b90a8] Unknown attribute of node. Key: cellular_location; value: mitochondrial inner membrane [DataNode:b90a8] Unknown attribute of node. Key: complex_id; value: R-HSA-8933003 [DataNode:b90a8] Unknown attribute of node. Key: copies_num; value: 2 [TRANSCRIPTION_TRANSLATION:id531d4253] Invalid interaction type. [LINE:b33ce] Invalid interaction type. [ARROW:f0183] Invalid interaction type "ARROW" as an output from reaction. [ARROW:e9f9b] Invalid interaction type "ARROW" as an output from reaction. [ARROW:b8e91] Invalid interaction type "ARROW" as an output from reaction. [ARROW:a6143] Invalid interaction type "ARROW" as an output from reaction. [ARROW:c0b16] Invalid interaction type "ARROW" as an output from reaction. [ARROW:f72da] Invalid interaction type "ARROW" as an output from reaction. [ARROW:f79c7] Invalid interaction type "ARROW" as an output from reaction. [ARROW:b5bff] Invalid interaction type "ARROW" as an output from reaction. [ARROW:f0e06] Invalid interaction type "ARROW" as an output from reaction. [ARROW:fdc04] Invalid interaction type "ARROW" as an output from reaction. [ARROW:abd9a] Invalid interaction type "ARROW" as an output from reaction. [ARROW:a77be] Invalid interaction type "ARROW" as an output from reaction. [Label:bd8fb] Label cannot be part of reaction. Tranforming to Unknown [Label:d3092] Label cannot be part of reaction. Tranforming to Unknown [Label:ab41e] Label cannot be part of reaction. Tranforming to Unknown [Label:f00c2] Label cannot be part of reaction. Tranforming to Unknown [Label:e008a] Label cannot be part of reaction. Tranforming to Unknown [Label:c84ae] Label cannot be part of reaction. Tranforming to Unknown [Label:df38f] Label cannot be part of reaction. Tranforming to Unknown [Label:ca2a9] Label cannot be part of reaction. Tranforming to Unknown [Label:e8e7b] Label cannot be part of reaction. Tranforming to Unknown [Label:a936c] Label cannot be part of reaction. Tranforming to Unknown [Label:e7aad] Label cannot be part of reaction. Tranforming to Unknown [Label:c2d23] Label cannot be part of reaction. Tranforming to Unknown [-:-] Miriam data (PUBMED: 20206331) for b33ce already exists. Ignoring... [-:-] Miriam data (PUBMED: 21110228) for b33ce already exists. Ignoring... [BiopaxReference:ffd] Publication type is not supported.

Compartments:  
   Cytosol (size 1); 
   mitochondria (size 1); Pathway (size 1); comp_3 (size 1); default (size 1)

Species
- PHB [
   mitochondria]: symbol species_0; initial 0; CHEBI:30763
- Ataxia oculomotor
Apraxia 1 (AOA1) [ 
   Cytosol]: symbol species_1; initial 0; OMIM:208920. aka Aprataxin (APTX) deficiency; secondary coenxyme Q10 deficiency
- DMPhOH [
   mitochondria]: symbol species_2; initial 0; CHEBI:50774
- COQ6  [default]: symbol species_3; initial 0; UniProt Q9Y2Z9 COQ6
- RIB [ 
   Cytosol]: symbol species_4; initial 0; CHEBI:17015. aka riboflavin
- MADD [ 
   Cytosol]: symbol species_5; initial 0; OMIM:231680. aka MULTIPLE ACYL-CoA DEHYDROGENASE DEFICIENCY, Glutaric acidemia type 2
- b4594 [
   mitochondria]: symbol species_6; initial 0
- AMP [default]: symbol species_7; initial 0; CHEBI:16027. cofactor [https://en.wikipedia.org/wiki/Electron-transferring_flavoprotein]
- FADH2 [ 
   Cytosol]: symbol species_8; initial 0; CHEBI:58307
- a ubiquinol [ 
   Cytosol]: symbol species_9; initial 0; CHEBI:17976
- ETFA [default]: symbol species_10; initial 0; UniProt P13804 ETFA
- CoQ2 deficiency  [ 
   Cytosol]: symbol species_11; initial 0; OMIM:607426. aka CoQ10D1
- Mevalonate
pathway [ 
   Cytosol]: symbol species_12; initial 0
- PDSS2 deficiency  [ 
   Cytosol]: symbol species_13; initial 0; OMIM:614652. aka CoQ10D3
- 7 IPP [ 
   Cytosol]: symbol species_14; initial 0; CHEBI:128769. aka isopentenyl diphosphate
- 7 PP [ 
   Cytosol]: symbol species_15; initial 0; CHEBI:33019. diphosphate
- CoQ9 deficiency  [ 
   Cytosol]: symbol species_16; initial 0; OMIM:614654. aka CoQ10D5
- PDSS1 deficiency  [ 
   Cytosol]: symbol species_17; initial 0; OMIM:614651. aka CoQ10D2
- 6 IPP [ 
   Cytosol]: symbol species_18; initial 0; CHEBI:128769. aka isopentenyl diphosphate
- CABC1/ADCK3 
deficiency  [
   mitochondria]: symbol species_19; initial 0; OMIM:607426. aka CoQ10D4
- Pyrimidine metabolism
and related disorders [
   mitochondria]: symbol species_20; initial 0
- FAD 
synthetase [ 
   Cytosol]: symbol species_21; initial 0; UniProt Q8NFF5 FLAD1. aka FLAD1, EC 2.7.7.2 [https://en.wikipedia.org/wiki/FMN_adenylyltransferase]
- FMN [ 
   Cytosol]: symbol species_22; initial 0; CHEBI:17621
- Q10H2 [
   mitochondria]: symbol species_23; initial 0; CHEBI:64183. aka ubiquinol-10
- FAD  [default]: symbol species_24; initial 0; CHEBI:16238
- CETF [default]: symbol species_25; initial 0; InterPro IPR014730. aka electron transfer flavoprotein complex
- DHDB [
   mitochondria]: symbol species_26; initial 0; CHEBI:50775
- ETFB [default]: symbol species_27; initial 0; UniProt 38117
- CABC1 [
   mitochondria]: symbol species_28; initial 0; UniProt Q8NI60 COQ8A. aka COQ8A, ADCK3. atypical kinase, substrate specificity unknown [https://www.uniprot.org/uniprot/Q8NI60]
- One carbon
metabolism [ 
   Cytosol]: symbol species_29; initial 0
- PPi [
   mitochondria]: symbol species_30; initial 0; CHEBI:29888
- COQ7  [default]: symbol species_31; initial 0; UniProt Q99807 COQ7
- CoQ10 [
   mitochondria]: symbol species_32; initial 0; CHEBI:46245
- FAD [ 
   Cytosol]: symbol species_33; initial 0; CHEBI:16238
- BVVLS2 [default]: symbol species_34; initial 0; OMIM:614707. aka BROWN-VIALETTO-VAN LAERE SYNDROME 2
- FAD [ 
   Cytosol]: symbol species_35; initial 0; CHEBI:57692. aka flavin adenine dinucleotide
- DHB [
   mitochondria]: symbol species_36; initial 0; CHEBI:64136
- ff05f [
   mitochondria]: symbol species_37; initial 0
- OXPHOS [
   mitochondria]: symbol species_38; initial 0
- CoQ6 deficiency  [ 
   Cytosol]: symbol species_39; initial 0; OMIM:614650. aka CoQ10D6
- MHDB [
   mitochondria]: symbol species_40; initial 0; CHEBI:50776
- Fazio-Londe
Syndrome [default]: symbol species_41; initial 0; OMIM:211500
- Farnesyl-PP [ 
   Cytosol]: symbol species_42; initial 0; CHEBI:175763. aka Farnesyl PyroPhosphate
- a ubiquinone [ 
   Cytosol]: symbol species_43; initial 0; CHEBI:16389
- 6 PP [ 
   Cytosol]: symbol species_44; initial 0; CHEBI:33019. diphosphate
- ETFDH gene [comp_3]: symbol species_45; initial 0; Ensembl ENSG00000171503
- Fe2+  [default]: symbol species_46; initial 0; CHEBI:29033
- FAD [ 
   Cytosol]: symbol species_47; initial 0; CHEBI:57692
- ETFDH [
   mitochondria]: symbol species_48; initial 0; UniProt Q16134 ETFDH
- trans-deca
prenyl-PP [ 
   Cytosol]: symbol species_49; initial 0; CHEBI:60721. aka all-trans-decaprenyl diphosphate
- trans-nona
prenyl-PP [ 
   Cytosol]: symbol species_50; initial 0; CHEBI:58391. aka all-trans-nonaprenyl diphosphate
- adee8 [
   mitochondria]: symbol species_51; initial 0
- SLC52A3 [default]: symbol species_52; initial 0; UniProt SLC52A3
- FMN [ 
   Cytosol]: symbol species_53; initial 0; CHEBI:58210. aka flavin mononucleotide
- SLC52A1 [default]: symbol species_54; initial 0; UniProt Q9NWF4 SLC52A1
- PDSS1 [ 
   Cytosol]: symbol species_55; initial 0; UniProt Q5T2R2 PDSS1
- COQ2 [
   mitochondria]: symbol species_56; initial 0; UniProt Q96H96 COQ2
- Riboflavin 
kinase [ 
   Cytosol]: symbol species_57; initial 0; UniProt Q969G6 RFK. EC: 2.7.1.26 (according to Rhea)
- SLC52A2 [default]: symbol species_58; initial 0; UniProt Q9HAB3 SLC52A2
- FAD [default]: symbol species_59; initial 0; CHEBI:57692. aka flavin adenine dinucleotide cofactor [https://en.wikipedia.org/wiki/Electron-transferring_flavoprotein]
- MDMQ10H2 [
   mitochondria]: symbol species_60; initial 0; CHEBI:64180
- BVVLS1 [default]: symbol species_61; initial 0; OMIM:211530. aka BROWN-VIALETTO-VAN LAERE SYNDROME 1
- APTX [ 
   Cytosol]: symbol species_62; initial 0; UniProt Q7Z2E3 APTX
- DeMQ10H2 [
   mitochondria]: symbol species_63; initial 0; CHEBI:64182
- RIB [default]: symbol species_64; initial 0; CHEBI:17015
- Riboflavin 
Deficiency [ 
   Cytosol]: symbol species_65; initial 0; OMIM:614707. aka BROWN-VIALETTO-VAN LAERE SYNDROME 2
- all-E-10PrP2 [
   mitochondria]: symbol species_66; initial 0; CHEBI:61011
- DMQ10H2 [
   mitochondria]: symbol species_67; initial 0; CHEBI:64181
- PDSS2 [ 
   Cytosol]: symbol species_68; initial 0; UniProt Q86YH6 PDSS2
- COQ9  [default]: symbol species_69; initial 0; UniProt O75208 COQ9
- df411 [ 
   Cytosol]: symbol species_70; initial 0

Reactions
1. ide76bb914 (biochemical reaction): Q10H2 [
   mitochondria] <=> CoQ10 [
   mitochondria]
   rhea 61980
2. addc1 (biochemical reaction): DMQ10H2 [
   mitochondria] => DeMQ10H2 [
   mitochondria]
3. b33ce: RIB [default] <=> RIB [ 
   Cytosol] + BVVLS2 [default] + BVVLS1 [default] + Riboflavin 
Deficiency [ 
   Cytosol] + Fazio-Londe
Syndrome [default]
   complete inhibitors: FMN [ 
   Cytosol] (species_22), FAD [ 
   Cytosol] (species_33)
   catalyst: df411 [ 
   Cytosol]
   rhea 35017, PMID 24264046, PMID 20206331, PMID 21110228, PMID 18632736, PMID 20463145
4. d4201 (catalysis): SLC52A3 [default] => BVVLS1 [default]
5. id3774f519 (catalysis): RIB [ 
   Cytosol] => One carbon
metabolism [ 
   Cytosol]
6. e14bf (catalysis): CABC1 [
   mitochondria] => CABC1/ADCK3 
deficiency  [
   mitochondria]
   PMID 18319072
7. f78de (catalysis): APTX [ 
   Cytosol] => Ataxia oculomotor
Apraxia 1 (AOA1) [ 
   Cytosol]
   PMID 17242337, PMID 15699391
8. idbbaf64e (biochemical reaction): Farnesyl-PP [ 
   Cytosol] + 6 IPP [ 
   Cytosol] => trans-deca
prenyl-PP [ 
   Cytosol] + 6 PP [ 
   Cytosol] + PDSS1 deficiency  [ 
   Cytosol] + PDSS2 deficiency  [ 
   Cytosol]
   catalysts: PDSS1 [ 
   Cytosol], PDSS2 [ 
   Cytosol]
   rhea 27803
9. id8bc5fdee (biochemical reaction): FMN [ 
   Cytosol] (species_53) => FAD [ 
   Cytosol] (species_35)
   catalyst: FAD 
synthetase [ 
   Cytosol]
   rhea 17238, PMID 23116402
10. f473c (biochemical reaction): MHDB [
   mitochondria] => DMPhOH [
   mitochondria]
11. f1019 (catalysis): SLC52A2 [default] => BVVLS2 [default]
12. idf8860dfe (biochemical reaction): DHB [
   mitochondria] => DHDB [
   mitochondria] + CoQ6 deficiency  [ 
   Cytosol]
   catalyst: b4594 [
   mitochondria]
   rhea 20362
13. id768cdc78 (biochemical reaction): Farnesyl-PP [ 
   Cytosol] + 7 IPP [ 
   Cytosol] => trans-nona
prenyl-PP [ 
   Cytosol] + 7 PP [ 
   Cytosol] + PDSS1 deficiency  [ 
   Cytosol] + PDSS2 deficiency  [ 
   Cytosol]
   catalysts: PDSS2 [ 
   Cytosol], PDSS1 [ 
   Cytosol]
   rhea 55365
14. f522e (catalysis): SLC52A1 [default] => Riboflavin 
Deficiency [ 
   Cytosol]
15. id3f0a15fb (biochemical reaction): a ubiquinone [ 
   Cytosol] + FADH2 [ 
   Cytosol] <=> a ubiquinol [ 
   Cytosol] + MADD [ 
   Cytosol] + FAD [ 
   Cytosol] (species_47)
   catalyst: ETFDH [
   mitochondria]
   rhea 24052
16. c3f6c (catalysis): adee8 [
   mitochondria] => MADD [ 
   Cytosol]
17. id8e9a4175 (biochemical reaction): RIB [ 
   Cytosol] => FMN [ 
   Cytosol] (species_53)
   catalyst: Riboflavin 
kinase [ 
   Cytosol]
   rhea 14358, PMID 23116402
18. idb14b0578 (biochemical reaction): all-E-10PrP2 [
   mitochondria] + PHB [
   mitochondria] => DHB [
   mitochondria] + PPi [
   mitochondria] + CoQ2 deficiency  [ 
   Cytosol]
   catalyst: COQ2 [
   mitochondria]
   rhea 44565, PMID 16400613
19. id103fc351 (catalysis): CoQ10 [
   mitochondria] => Pyrimidine metabolism
and related disorders [
   mitochondria]
20. bf6ae (catalysis): SLC52A3 [default] => Fazio-Londe
Syndrome [default]
21. b0bbf (biochemical reaction): DeMQ10H2 [
   mitochondria] => Q10H2 [
   mitochondria]
22. b03ca (catalysis): CoQ10 [
   mitochondria] => OXPHOS [
   mitochondria]
23. idcd6d33 (biochemical reaction): DHDB [
   mitochondria] => MHDB [
   mitochondria]
24. id6d862aa1 (catalysis): Mevalonate
pathway [ 
   Cytosol] => CoQ10 [
   mitochondria]
25. b9195 (biochemical reaction): DMPhOH [
   mitochondria] => MDMQ10H2 [
   mitochondria]
26. ef95c (biochemical reaction): MDMQ10H2 [
   mitochondria] => DMQ10H2 [
   mitochondria] + CoQ9 deficiency  [ 
   Cytosol]
   catalyst: ff05f [
   mitochondria]
27. id531d4253 (biochemical reaction): ETFDH gene [comp_3] => ETFDH [
   mitochondria]
   stimulator: FAD [ 
   Cytosol] (species_35)